Organism: Azospirillum brasilense

Member: Phosphatidylglycerol--prolipoprotein diacylglyceryl transferase, gene lgt, UniProt Q8KSV0, EC 2.5.1.145
  L-cysteinyl-[prolipoprotein] + a 1,2-diacyl-sn-glycero-3-phospho-(1'-sn-glycerol) = an S-1,2-diacyl-sn-glyceryl-L-cysteinyl-[prolipoprotein] + sn-glycerol 1-phosphate + H(+) [RHEA:56712]
  Location: Cell inner membrane; Multi-pass membrane protein
  Function: Catalyzes the transfer of the diacylglyceryl group from phosphatidylglycerol to the sulfhydryl group of the N-terminal cysteine of a prolipoprotein, the first step in the formation of mature lipoproteins.
  Evidence for the pathway: by sequence model

Pathway: lipoprotein biosynthesis (diacylglyceryl transfer) (protein modification) in Azospirillum brasilense.
